Furaldehyde (part 7 of 9)
Homo sapiens, Comparative Toxicogenomics Database, MeSH D005662

- [Sodium Chloride co-treated with Furaldehyde] results in increased expression of PSMA1 protein (PMID 38598786)
- [Sodium Chloride co-treated with Furaldehyde] results in increased expression of PSMA2 protein (PMID 38598786)
- [Sodium Chloride co-treated with Furaldehyde] results in increased expression of PSMA3 protein (PMID 38598786)
- [Sodium Chloride co-treated with Furaldehyde] results in decreased expression of and affects the localization of PSMA5 protein (PMID 38598786)
- [Sodium Chloride co-treated with Furaldehyde] results in increased expression of and affects the localization of PSMA6 protein (PMID 38598786)
- [Sodium Chloride co-treated with Furaldehyde] results in increased expression of PSMA6 protein (PMID 38598786)
- [Sodium Chloride co-treated with Furaldehyde] results in increased expression of PSMB1 protein (PMID 38598786)
- [Sodium Chloride co-treated with Furaldehyde] results in increased expression of PSMB4 protein (PMID 38598786)
- [Sodium Chloride co-treated with Furaldehyde] results in increased expression of and affects the localization of PSMB5 protein (PMID 38598786)
- [Sodium Chloride co-treated with Furaldehyde] results in increased expression of PSMB5 protein (PMID 38598786)
- [Sodium Chloride co-treated with Furaldehyde] results in increased expression of and affects the localization of PSMB6 protein (PMID 38598786)
- [Sodium Chloride co-treated with Furaldehyde] results in increased expression of PSMB6 protein (PMID 38598786)
- [Sodium Chloride co-treated with Furaldehyde] results in increased expression of and affects the localization of PSMB7 protein (PMID 38598786)
- [Sodium Chloride co-treated with Furaldehyde] results in increased expression of PSMB7 protein (PMID 38598786)
- [Sodium Chloride co-treated with Furaldehyde] results in increased expression of and affects the localization of PSMC1 protein (PMID 38598786)
- [Sodium Chloride co-treated with Furaldehyde] results in decreased expression of PSMC2 protein (PMID 38598786)
- [Sodium Chloride co-treated with Furaldehyde] results in increased expression of and affects the localization of PSMC2 protein (PMID 38598786)
- [pyrogallol 1,3-dimethyl ether co-treated with Furaldehyde] results in increased expression of and affects the localization of PSMC4 protein (PMID 38598786)
- [Furaldehyde co-treated with pyrogallol 1,3-dimethyl ether] results in decreased expression of PSMD1 protein (PMID 38598786)
- [pyrogallol 1,3-dimethyl ether co-treated with Furaldehyde] results in increased expression of and affects the localization of PSMD1 protein (PMID 38598786)
- [Sodium Chloride co-treated with Furaldehyde] results in decreased expression of PSMD1 protein (PMID 38598786)
- [Sodium Chloride co-treated with Furaldehyde] results in increased expression of and affects the localization of PSMD1 protein (PMID 38598786)
- [Sodium Chloride co-treated with Furaldehyde] results in increased expression of and affects the localization of PSMD12 protein (PMID 38598786)
- [pyrogallol 1,3-dimethyl ether co-treated with Furaldehyde] results in increased expression of and affects the localization of PSMD13 protein (PMID 38598786)
- [Sodium Chloride co-treated with Furaldehyde] results in increased expression of and affects the localization of PSMD13 protein (PMID 38598786)
- [pyrogallol 1,3-dimethyl ether co-treated with Furaldehyde] results in increased expression of and affects the localization of PSMD14 protein (PMID 38598786)
- [Sodium Chloride co-treated with Furaldehyde] results in increased expression of and affects the localization of PSMD14 protein (PMID 38598786)
- [Sodium Chloride co-treated with Furaldehyde] results in increased expression of and affects the localization of PSMD2 protein (PMID 38598786)
- [pyrogallol 1,3-dimethyl ether co-treated with Furaldehyde] results in increased expression of and affects the localization of PSMD3 protein (PMID 38598786)
- [Sodium Chloride co-treated with Furaldehyde] results in increased expression of and affects the localization of PSMD3 protein (PMID 38598786)
- [pyrogallol 1,3-dimethyl ether co-treated with Furaldehyde] results in increased expression of and affects the localization of PSMD6 protein (PMID 38598786)
- [Sodium Chloride co-treated with Furaldehyde] results in increased expression of and affects the localization of PSMD6 protein (PMID 38598786)
- [Furaldehyde co-treated with pyrogallol 1,3-dimethyl ether] results in decreased expression of PSMD7 protein (PMID 38598786)
- [Sodium Chloride co-treated with Furaldehyde] results in decreased expression of PSMD7 protein (PMID 38598786)
- [Sodium Chloride co-treated with Furaldehyde] results in decreased expression of and affects the localization of PSME1 protein (PMID 38598786)
- [Sodium Chloride co-treated with Furaldehyde] results in increased expression of PSME1 protein (PMID 38598786)
- [Sodium Chloride co-treated with Furaldehyde] results in increased expression of PSME2 protein (PMID 38598786)
- [Furaldehyde co-treated with pyrogallol 1,3-dimethyl ether] results in decreased expression of PTBP1 protein (PMID 38598786)
- [Sodium Chloride co-treated with Furaldehyde] results in increased expression of PTBP1 protein (PMID 38598786)
- [Sodium Chloride co-treated with Furaldehyde] results in increased expression of and affects the localization of PTGES3 protein (PMID 38598786)
- [Sodium Chloride co-treated with Furaldehyde] results in decreased expression of and affects the localization of PTGFRN protein (PMID 38598786)
- [Sodium Chloride co-treated with Furaldehyde] results in increased expression of PTGFRN protein (PMID 38598786)
- [Sodium Chloride co-treated with Furaldehyde] results in decreased expression of and affects the localization of PTK2 protein (PMID 38598786)
- [Furaldehyde co-treated with pyrogallol 1,3-dimethyl ether] results in decreased expression of PTMA protein (PMID 38598786)
- [Sodium Chloride co-treated with Furaldehyde] results in increased expression of PTMA protein (PMID 38598786)
- [Sodium Chloride co-treated with Furaldehyde] results in decreased expression of and affects the localization of PTPN1 protein (PMID 38598786)
- [pyrogallol 1,3-dimethyl ether co-treated with Furaldehyde] results in decreased expression of and affects the localization of PTPN11 protein (PMID 38598786)
- [Sodium Chloride co-treated with Furaldehyde] results in decreased expression of and affects the localization of PTPN11 protein (PMID 38598786)
- [Sodium Chloride co-treated with Furaldehyde] results in decreased expression of and affects the localization of PXN protein (PMID 38598786)
- [pyrogallol 1,3-dimethyl ether co-treated with Furaldehyde] results in increased expression of and affects the localization of PYCARD protein (PMID 38598786)
- [Sodium Chloride co-treated with Furaldehyde] results in increased expression of and affects the localization of PYCARD protein (PMID 38598786)
- [Sodium Chloride co-treated with Furaldehyde] results in increased expression of PYCARD protein (PMID 38598786)
- [Furaldehyde co-treated with pyrogallol 1,3-dimethyl ether] results in decreased expression of PYGB protein (PMID 38598786)
- [pyrogallol 1,3-dimethyl ether co-treated with Furaldehyde] results in increased expression of and affects the localization of PYGB protein (PMID 38598786)
- [Sodium Chloride co-treated with Furaldehyde] results in decreased expression of PYGB protein (PMID 38598786)
- [Sodium Chloride co-treated with Furaldehyde] results in increased expression of and affects the localization of PYGB protein (PMID 38598786)
- [pyrogallol 1,3-dimethyl ether co-treated with Furaldehyde] results in increased expression of and affects the localization of PYGL protein (PMID 38598786)
- [Sodium Chloride co-treated with Furaldehyde] results in increased expression of and affects the localization of PYGL protein (PMID 38598786)
- [Furaldehyde co-treated with pyrogallol 1,3-dimethyl ether] results in decreased expression of PYM1 protein (PMID 38598786)
- [Sodium Chloride co-treated with Furaldehyde] results in decreased expression of and affects the localization of PYM1 protein (PMID 38598786)
- [Sodium Chloride co-treated with Furaldehyde] results in increased expression of and affects the localization of QARS1 protein (PMID 38598786)
- [Sodium Chloride co-treated with Furaldehyde] results in decreased expression of and affects the localization of RAB11A protein (PMID 38598786)
- [Sodium Chloride co-treated with Furaldehyde] results in decreased expression of and affects the localization of RAB1A protein (PMID 38598786)
- [Sodium Chloride co-treated with Furaldehyde] results in decreased expression of and affects the localization of RAB1B protein (PMID 38598786)
- [Sodium Chloride co-treated with Furaldehyde] results in decreased expression of and affects the localization of RAB21 protein (PMID 38598786)
- [Sodium Chloride co-treated with Furaldehyde] results in decreased expression of and affects the localization of RAB25 protein (PMID 38598786)
- [Sodium Chloride co-treated with Furaldehyde] results in decreased expression of and affects the localization of RAB2A protein (PMID 38598786)
- [Sodium Chloride co-treated with Furaldehyde] results in increased expression of RAB2A protein (PMID 38598786)
- [Sodium Chloride co-treated with Furaldehyde] results in decreased expression of RAB3GAP2 protein (PMID 38598786)
- [Sodium Chloride co-treated with Furaldehyde] results in increased expression of and affects the localization of RAB3GAP2 protein (PMID 38598786)
- [Sodium Chloride co-treated with Furaldehyde] results in decreased expression of and affects the localization of RAB5C protein (PMID 38598786)
- [pyrogallol 1,3-dimethyl ether co-treated with Furaldehyde] results in decreased expression of and affects the localization of RAB6A protein (PMID 38598786)
- [Sodium Chloride co-treated with Furaldehyde] results in decreased expression of and affects the localization of RAB6A protein (PMID 38598786)
- [Sodium Chloride co-treated with Furaldehyde] results in increased expression of RAB6A protein (PMID 38598786)
- [pyrogallol 1,3-dimethyl ether co-treated with Furaldehyde] results in decreased expression of and affects the localization of RAB7A protein (PMID 38598786)
- [Sodium Chloride co-treated with Furaldehyde] results in decreased expression of and affects the localization of RAB7A protein (PMID 38598786)
- [pyrogallol 1,3-dimethyl ether co-treated with Furaldehyde] results in decreased expression of and affects the localization of RABGAP1 protein (PMID 38598786)
- [Sodium Chloride co-treated with Furaldehyde] results in decreased expression of and affects the localization of RACK1 protein (PMID 38598786)
- [Sodium Chloride co-treated with Furaldehyde] results in decreased expression of and affects the localization of RAD23B protein (PMID 38598786)
- [Sodium Chloride co-treated with Furaldehyde] results in increased expression of RAD23B protein (PMID 38598786)
- [Sodium Chloride co-treated with Furaldehyde] results in increased expression of and affects the localization of RAN protein (PMID 38598786)
- [Sodium Chloride co-treated with Furaldehyde] results in decreased expression of and affects the localization of RANBP1 protein (PMID 38598786)
- [Sodium Chloride co-treated with Furaldehyde] results in decreased expression of RANBP2 protein (PMID 38598786)
- [Sodium Chloride co-treated with Furaldehyde] results in increased expression of and affects the localization of RANBP2 protein (PMID 38598786)
- [Furaldehyde co-treated with pyrogallol 1,3-dimethyl ether] results in decreased expression of RANGAP1 protein (PMID 38598786)
- [Sodium Chloride co-treated with Furaldehyde] results in decreased expression of RANGAP1 protein (PMID 38598786)
- [Sodium Chloride co-treated with Furaldehyde] results in increased expression of and affects the localization of RANGAP1 protein (PMID 38598786)
- [pyrogallol 1,3-dimethyl ether co-treated with Furaldehyde] results in decreased expression of and affects the localization of RAP1A protein (PMID 38598786)
- [Sodium Chloride co-treated with Furaldehyde] results in decreased expression of and affects the localization of RAP1A protein (PMID 38598786)
- [Sodium Chloride co-treated with Furaldehyde] results in decreased expression of RAP1GDS1 protein (PMID 38598786)
- [Sodium Chloride co-treated with Furaldehyde] results in increased expression of and affects the localization of RAP1GDS1 protein (PMID 38598786)
- [Sodium Chloride co-treated with Furaldehyde] results in decreased expression of and affects the localization of RAP2B protein (PMID 38598786)
- [Furaldehyde co-treated with pyrogallol 1,3-dimethyl ether] results in decreased expression of RARS1 protein (PMID 38598786)
- [Sodium Chloride co-treated with Furaldehyde] results in decreased expression of RARS1 protein (PMID 38598786)
- [Sodium Chloride co-treated with Furaldehyde] results in increased expression of and affects the localization of RARS1 protein (PMID 38598786)
- [pyrogallol 1,3-dimethyl ether co-treated with Furaldehyde] results in decreased expression of and affects the localization of RASA1 protein (PMID 38598786)
- [Sodium Chloride co-treated with Furaldehyde] results in decreased expression of RASA1 protein (PMID 38598786)
- [pyrogallol 1,3-dimethyl ether co-treated with Furaldehyde] results in decreased expression of and affects the localization of RBM14 protein (PMID 38598786)
- [Sodium Chloride co-treated with Furaldehyde] results in decreased expression of and affects the localization of RBM14 protein (PMID 38598786)
- [pyrogallol 1,3-dimethyl ether co-treated with Furaldehyde] results in increased expression of and affects the localization of RBMX protein (PMID 38598786)
- [Sodium Chloride co-treated with Furaldehyde] results in decreased expression of and affects the localization of RBMX protein (PMID 38598786)
- [Sodium Chloride co-treated with Furaldehyde] results in increased expression of RBMX protein (PMID 38598786)
- [Sodium Chloride co-treated with Furaldehyde] results in increased expression of and affects the localization of RCC2 protein (PMID 38598786)
- [pyrogallol 1,3-dimethyl ether co-treated with Furaldehyde] results in increased expression of and affects the localization of RDX protein (PMID 38598786)
- [Sodium Chloride co-treated with Furaldehyde] results in increased expression of RDX protein (PMID 38598786)
- [Sodium Chloride co-treated with Furaldehyde] results in increased expression of REEP5 protein (PMID 38598786)
- [Sodium Chloride co-treated with Furaldehyde] results in decreased expression of and affects the localization of RELA protein (PMID 38598786)
- [Sodium Chloride co-treated with Furaldehyde] results in decreased expression of RNH1 protein (PMID 38598786)
- [Sodium Chloride co-treated with Furaldehyde] results in increased expression of and affects the localization of RNH1 protein (PMID 38598786)
- [Sodium Chloride co-treated with Furaldehyde] results in decreased expression of RNPEP protein (PMID 38598786)
- [Sodium Chloride co-treated with Furaldehyde] results in increased expression of and affects the localization of RNPEP protein (PMID 38598786)
- [pyrogallol 1,3-dimethyl ether co-treated with Furaldehyde] results in increased expression of and affects the localization of RPL10 protein (PMID 38598786)
- [pyrogallol 1,3-dimethyl ether co-treated with Furaldehyde] results in increased expression of and affects the localization of RPL10A protein (PMID 38598786)
- [Sodium Chloride co-treated with Furaldehyde] results in increased expression of and affects the localization of RPL11 protein (PMID 38598786)
- [pyrogallol 1,3-dimethyl ether co-treated with Furaldehyde] results in increased expression of and affects the localization of RPL13 protein (PMID 38598786)
- [Sodium Chloride co-treated with Furaldehyde] results in decreased expression of and affects the localization of RPL14 protein (PMID 38598786)
- [pyrogallol 1,3-dimethyl ether co-treated with Furaldehyde] results in increased expression of and affects the localization of RPL15 protein (PMID 38598786)
- [pyrogallol 1,3-dimethyl ether co-treated with Furaldehyde] results in increased expression of and affects the localization of RPL18 protein (PMID 38598786)
- [pyrogallol 1,3-dimethyl ether co-treated with Furaldehyde] results in increased expression of and affects the localization of RPL18A protein (PMID 38598786)
- [Sodium Chloride co-treated with Furaldehyde] results in decreased expression of RPL18A protein (PMID 38598786)
- [pyrogallol 1,3-dimethyl ether co-treated with Furaldehyde] results in increased expression of and affects the localization of RPL19 protein (PMID 38598786)
- [Sodium Chloride co-treated with Furaldehyde] results in increased expression of RPL19 protein (PMID 38598786)
- [Sodium Chloride co-treated with Furaldehyde] results in decreased expression of and affects the localization of RPL21 protein (PMID 38598786)
- [Furaldehyde co-treated with pyrogallol 1,3-dimethyl ether] results in increased expression of RPL23 protein (PMID 38598786)
- [Sodium Chloride co-treated with Furaldehyde] results in decreased expression of and affects the localization of RPL23 protein (PMID 38598786)
- [Furaldehyde co-treated with pyrogallol 1,3-dimethyl ether] results in decreased expression of RPL23A protein (PMID 38598786)
- [pyrogallol 1,3-dimethyl ether co-treated with Furaldehyde] results in increased expression of and affects the localization of RPL23A protein (PMID 38598786)
- [Sodium Chloride co-treated with Furaldehyde] results in increased expression of RPL23A protein (PMID 38598786)
- [Sodium Chloride co-treated with Furaldehyde] results in decreased expression of and affects the localization of RPL24 protein (PMID 38598786)
- [pyrogallol 1,3-dimethyl ether co-treated with Furaldehyde] results in increased expression of and affects the localization of RPL26 protein (PMID 38598786)
- [Sodium Chloride co-treated with Furaldehyde] results in increased expression of RPL26 protein (PMID 38598786)
- [Sodium Chloride co-treated with Furaldehyde] results in decreased expression of and affects the localization of RPL27 protein (PMID 38598786)
- [pyrogallol 1,3-dimethyl ether co-treated with Furaldehyde] results in increased expression of and affects the localization of RPL27A protein (PMID 38598786)
- [Sodium Chloride co-treated with Furaldehyde] results in decreased expression of and affects the localization of RPL28 protein (PMID 38598786)
- [pyrogallol 1,3-dimethyl ether co-treated with Furaldehyde] results in increased expression of and affects the localization of RPL3 protein (PMID 38598786)
- [Sodium Chloride co-treated with Furaldehyde] results in decreased expression of and affects the localization of RPL3 protein (PMID 38598786)
- [pyrogallol 1,3-dimethyl ether co-treated with Furaldehyde] results in increased expression of and affects the localization of RPL30 protein (PMID 38598786)
- [Sodium Chloride co-treated with Furaldehyde] results in decreased expression of and affects the localization of RPL30 protein (PMID 38598786)
- [pyrogallol 1,3-dimethyl ether co-treated with Furaldehyde] results in increased expression of and affects the localization of RPL31 protein (PMID 38598786)
- [Sodium Chloride co-treated with Furaldehyde] results in decreased expression of and affects the localization of RPL32 protein (PMID 38598786)
- [pyrogallol 1,3-dimethyl ether co-treated with Furaldehyde] results in increased expression of and affects the localization of RPL34 protein (PMID 38598786)
- [pyrogallol 1,3-dimethyl ether co-treated with Furaldehyde] results in increased expression of and affects the localization of RPL35 protein (PMID 38598786)
- [Sodium Chloride co-treated with Furaldehyde] results in increased expression of RPL35 protein (PMID 38598786)
- [pyrogallol 1,3-dimethyl ether co-treated with Furaldehyde] results in increased expression of and affects the localization of RPL36 protein (PMID 38598786)
- [Sodium Chloride co-treated with Furaldehyde] results in increased expression of RPL36 protein (PMID 38598786)
- [Furaldehyde co-treated with pyrogallol 1,3-dimethyl ether] results in decreased expression of RPL36AL protein (PMID 38598786)
- [pyrogallol 1,3-dimethyl ether co-treated with Furaldehyde] results in increased expression of and affects the localization of RPL36AL protein (PMID 38598786)
- [pyrogallol 1,3-dimethyl ether co-treated with Furaldehyde] results in increased expression of and affects the localization of RPL4 protein (PMID 38598786)
- [Sodium Chloride co-treated with Furaldehyde] results in decreased expression of and affects the localization of RPL4 protein (PMID 38598786)
- [pyrogallol 1,3-dimethyl ether co-treated with Furaldehyde] results in increased expression of and affects the localization of RPL5 protein (PMID 38598786)
- [Sodium Chloride co-treated with Furaldehyde] results in decreased expression of and affects the localization of RPL5 protein (PMID 38598786)
- [pyrogallol 1,3-dimethyl ether co-treated with Furaldehyde] results in increased expression of and affects the localization of RPL6 protein (PMID 38598786)
- [Sodium Chloride co-treated with Furaldehyde] results in decreased expression of and affects the localization of RPL6 protein (PMID 38598786)
- [pyrogallol 1,3-dimethyl ether co-treated with Furaldehyde] results in increased expression of and affects the localization of RPL7 protein (PMID 38598786)
- [pyrogallol 1,3-dimethyl ether co-treated with Furaldehyde] results in increased expression of and affects the localization of RPL7A protein (PMID 38598786)
- [pyrogallol 1,3-dimethyl ether co-treated with Furaldehyde] results in increased expression of and affects the localization of RPL8 protein (PMID 38598786)
- [Sodium Chloride co-treated with Furaldehyde] results in decreased expression of and affects the localization of RPL8 protein (PMID 38598786)
- [Sodium Chloride co-treated with Furaldehyde] results in decreased expression of and affects the localization of RPL9 protein (PMID 38598786)
- [pyrogallol 1,3-dimethyl ether co-treated with Furaldehyde] results in increased expression of and affects the localization of RPLP0 protein (PMID 38598786)
- [Sodium Chloride co-treated with Furaldehyde] results in increased expression of and affects the localization of RPLP0 protein (PMID 38598786)
- [Sodium Chloride co-treated with Furaldehyde] results in increased expression of RPLP1 protein (PMID 38598786)
- [pyrogallol 1,3-dimethyl ether co-treated with Furaldehyde] results in increased expression of and affects the localization of RPN1 protein (PMID 38598786)
- [Sodium Chloride co-treated with Furaldehyde] results in increased expression of and affects the localization of RPN1 protein (PMID 38598786)
- [Sodium Chloride co-treated with Furaldehyde] results in decreased expression of and affects the localization of RPS10-NUDT3 protein (PMID 38598786)
- [Sodium Chloride co-treated with Furaldehyde] results in increased expression of RPS10-NUDT3 protein (PMID 38598786)
- [Sodium Chloride co-treated with Furaldehyde] results in decreased expression of and affects the localization of RPS11 protein (PMID 38598786)
- [Sodium Chloride co-treated with Furaldehyde] results in decreased expression of and affects the localization of RPS12 protein (PMID 38598786)
- [pyrogallol 1,3-dimethyl ether co-treated with Furaldehyde] results in increased expression of and affects the localization of RPS13 protein (PMID 38598786)
- [Sodium Chloride co-treated with Furaldehyde] results in decreased expression of and affects the localization of RPS14 protein (PMID 38598786)
- [Sodium Chloride co-treated with Furaldehyde] results in decreased expression of and affects the localization of RPS16 protein (PMID 38598786)
- [pyrogallol 1,3-dimethyl ether co-treated with Furaldehyde] results in increased expression of and affects the localization of RPS18 protein (PMID 38598786)
- [Sodium Chloride co-treated with Furaldehyde] results in increased expression of RPS18 protein (PMID 38598786)
- [pyrogallol 1,3-dimethyl ether co-treated with Furaldehyde] results in increased expression of and affects the localization of RPS19 protein (PMID 38598786)
- [Sodium Chloride co-treated with Furaldehyde] results in decreased expression of and affects the localization of RPS19 protein (PMID 38598786)
- [Sodium Chloride co-treated with Furaldehyde] results in increased expression of RPS19 protein (PMID 38598786)
- [pyrogallol 1,3-dimethyl ether co-treated with Furaldehyde] results in increased expression of and affects the localization of RPS2 protein (PMID 38598786)
- [Sodium Chloride co-treated with Furaldehyde] results in decreased expression of and affects the localization of RPS20 protein (PMID 38598786)
- [Sodium Chloride co-treated with Furaldehyde] results in decreased expression of and affects the localization of RPS21 protein (PMID 38598786)
- [Sodium Chloride co-treated with Furaldehyde] results in increased expression of RPS21 protein (PMID 38598786)
- [Sodium Chloride co-treated with Furaldehyde] results in decreased expression of and affects the localization of RPS23 protein (PMID 38598786)
- [Sodium Chloride co-treated with Furaldehyde] results in decreased expression of and affects the localization of RPS24 protein (PMID 38598786)
- [Sodium Chloride co-treated with Furaldehyde] results in decreased expression of and affects the localization of RPS25 protein (PMID 38598786)
- [pyrogallol 1,3-dimethyl ether co-treated with Furaldehyde] results in increased expression of and affects the localization of RPS26 protein (PMID 38598786)
- [Sodium Chloride co-treated with Furaldehyde] results in decreased expression of and affects the localization of RPS27 protein (PMID 38598786)
- [Sodium Chloride co-treated with Furaldehyde] results in decreased expression of and affects the localization of RPS28 protein (PMID 38598786)
- [Sodium Chloride co-treated with Furaldehyde] results in increased expression of RPS28 protein (PMID 38598786)
- [Sodium Chloride co-treated with Furaldehyde] results in decreased expression of and affects the localization of RPS3 protein (PMID 38598786)
- [pyrogallol 1,3-dimethyl ether co-treated with Furaldehyde] results in increased expression of and affects the localization of RPS3A protein (PMID 38598786)
- [Sodium Chloride co-treated with Furaldehyde] results in decreased expression of and affects the localization of RPS4X protein (PMID 38598786)
- [pyrogallol 1,3-dimethyl ether co-treated with Furaldehyde] results in increased expression of and affects the localization of RPS5 protein (PMID 38598786)
- [pyrogallol 1,3-dimethyl ether co-treated with Furaldehyde] results in increased expression of and affects the localization of RPS6 protein (PMID 38598786)
- [Sodium Chloride co-treated with Furaldehyde] results in decreased expression of and affects the localization of RPS6 protein (PMID 38598786)
- [Sodium Chloride co-treated with Furaldehyde] results in decreased expression of and affects the localization of RPS6KA1 protein (PMID 38598786)
- [pyrogallol 1,3-dimethyl ether co-treated with Furaldehyde] results in increased expression of and affects the localization of RPS7 protein (PMID 38598786)
- [pyrogallol 1,3-dimethyl ether co-treated with Furaldehyde] results in increased expression of and affects the localization of RPS8 protein (PMID 38598786)
- [pyrogallol 1,3-dimethyl ether co-treated with Furaldehyde] results in increased expression of and affects the localization of RPS9 protein (PMID 38598786)
